Type: protein
Organism: Homo sapiens

Curated causal relations that act on it:
- DNMT1 (DNA (cytosine-5)-methyltransferase 1) represses the expression of [this protein] by transcriptional regulation (indirect).
  Evidence (PMID 15618232; Homo sapiens, MDA-MB-231 cell): We then examined the levels of DNMT1 and methylated DNA-binding protein 2 ([this protein]) expressions in these cells to determine whether this reduction in uPA expression is associated with changes in the DNA methylation machinery. Our results showed that ectopic expression of RAS induced DNMT1 expression and activity and inhibited [this protein] expression.

Regulated entity: MBD2
Identifier: Q9UBB5
Protein name: Methyl-CpG-binding domain protein 2